The Transmembrane Protein 204 (TMEM204) Family (TC 8.A.130)

Transporter Classification Database family. Class 8: Accessory Factors Involved in Transport; subclass 8.A: Auxiliary transport proteins. 4 transport systems.

8.A.130.1.1  TMEM204 precursor, or CLP24, of 226 aas and 4 TMSs in a 1 + 3 TMS arrangement. It can influence paracellular permeability and appears to be involved in cell-cell interactions through junctional adherens. CLP24 is a hypoxically regulated cell junction protein (Kearsey et al. 2004).
  Example: TMEM204 of Homo sapiens
  Protein: TMEM204 (Q9BSN7) - Transmembrane protein 204 - Homo sapiens (Human) - 4 TMS - Cell junction

8.A.130.1.2  DUF4149 domain-containing protein of 165 aas and 4 TM
  Example: DUF4149 protein of Thermomicrobium roseum
  Protein: WP_012641885.1 - DUF4149 domain-containing protein - Thermomicrobium roseum - 4 TMS

8.A.130.2.1  Uncharacterized protein of 834 aas and 4 TMSs in a 1 + 3 TMS arrangement.
  Example: UP of Alligator sinensis (Chinese alligator)
  Protein: XP_025059994.1 - transmembrane protein 204 isoform X3 - Alligator sinensis - 4 TMS

8.A.130.2.2  Uncharacterized protein of 152 aas and 3 TMSs in a 1 + 2 TMS arrangement.
  Example: UP of Danio rerio (zebrafish)
  Protein: AAI22130.1 - Zgc:153066 protein - Danio rerio - 3 TMS